etv6 (ZFIN:ZDB-GENE-010727-1)
GO-CAM causal activity model. Organism: Danio rerio.

Annotated activities:
- etv6 acts causally upstream of or within embryonic hemopoiesis [mutant phenotype: PMID 25281506]